Shared Etiology in Autism Spectrum Disorder and Epilepsy with Functional Disability
Shared Etiology in Autism Spectrum Disorder and Epilepsy with Functional Disability. Aqeela Zahra, et al. Behav Neurol. 2022;2022:5893519. PMC9068331, F2

PI3K/AKT/mTOR pathway. Receptor tyrosine kinase activates the mTOR pathway. Hyperactivation of mTOR1 occurs due to TSC1/2 mutations. Downstream signaling pathway results in lipid and protein synthesis, ribosome biosynthesize, and autophagy. Similarly, mTOR2 downstream signals to lipid and glucose metabolism and cytoskeleton organization which accelerated cell division, proliferation, and irregular gene expression that exemplify TSC; RTKs: receptor tyrosine kinase; PDGFR: plate-let-derived growth factor receptor; KIT: protooncogene receptor; IGFR: insulin-like growth factor receptor; mTOR: mammalian target of rapamycin; PI3K: phosphatidylinositol 3-kinase; PTEN: phosphatase and tensin homologue deleted on chromosome 10; RHEB: Ras homologue a small GTP-binding protein enriched in the brain; TSC: tuberous sclerosis.

Possible Homo sapiens genes, matched automatically to the figure's text: TRIL, RHEB, KIT, PTEN, DEPTOR, RHO
Possible Mus musculus genes, matched automatically to the figure's text: Tril, Rheb, Kit, Pten, Deptor, Rho
